glutamyl endopeptidase
EC 3.4.21.19
Class: Hydrolases > Acting on peptide bonds (peptidases) > Serine endopeptidases
Also called: V8 proteinase; endoproteinase Glu-C; staphylococcal serine proteinase

Reaction:
- Preferential cleavage: Glu!, Asp!

Comment:
- From Staphylococcus aureus strain V8. In appropriate buffer the specificity is restricted to Glu!. In peptidase family S1 (trypsin family)

Orthologs:
- glutamyl endopeptidase (sspA, K01318)

History:
- EC 3.4.21.19 created 1978

References:
- Drapeau GR. Protease from Staphyloccus aureus. Methods Enzymol 45:469-75 (1976) PMID:1012010
- Drapeau GR. The primary structure of staphylococcal protease. Can J Biochem 56:534-44 (1978) PMID:96922
- Carmona C and Gray GL. Nucleotide sequence of the serine protease gene of Staphylococcus aureus, strain V8. Nucleic Acids Res 15:6757 (1987) PMID:3306605
